MNXR104055: RN0030

Reaction: Dibenzo[a,l]pyrene-11,12-epoxide + NADP(+) + H2O = H(+) + dibenzo[a,l]pyrene + O2 + NADPH
Mass and charge balanced.

The same reaction in each source database:
- BiGG RN0030C (RN0030): H2O H2O + Nicotinamide adenine dinucleotide phosphate + Dibenzo[a,l]pyrene-11,12-epoxide = 3 H+ + Nicotinamide adenine dinucleotide phosphate - reduced + O2 O2 + Dibenzo[a,l]pyrene
- BiGG RN0030R (RN0030): H2O H2O + Nicotinamide adenine dinucleotide phosphate + Dibenzo[a,l]pyrene-11,12-epoxide = 3 H+ + Nicotinamide adenine dinucleotide phosphate - reduced + O2 O2 + Dibenzo[a,l]pyrene
- VMH RN0030C: O2 + h + Nicotinamide adenine dinucleotide phosphate - reduced + Dibenzo[a,l]pyrene => Water + Nicotinamide adenine dinucleotide phosphate + Dibenzo[A,L]Pyrene-11,12-Epoxide
- VMH RN0030R: O2 + h + Nicotinamide adenine dinucleotide phosphate - reduced + Dibenzo[a,l]pyrene => Water + Nicotinamide adenine dinucleotide phosphate + Dibenzo[A,L]Pyrene-11,12-Epoxide
